Ortholog: neoverrucosan-5beta-ol synthase
KEGG ortholog K26351
Symbol: sapTC1
EC: 4.2.3.207

Functional classification
  KEGG Orthology (KO) > Not Included in Pathway or Brite > Unclassified: metabolism > Enzymes with EC numbers
  Enzymes > 4. Lyases > 4.2  Carbon-oxygen lyases > 4.2.3  Acting on phosphates > 4.2.3.207  neoverrucosan-5beta-ol synthase

Cross-references
  COG: COG0382

References
  Yang YL et al. Discovery and Characterization of a New Family of Diterpene Cyclases in Bacteria and Fungi. Angew Chem Int Ed Engl 56:4749-4752 (2017) PMID:28371074
